Organism: Saccharomyces cerevisiae S288C
Source: YeastPathways SGD 22.5

Reactions in order:
1. 2 acetyl-CoA <=> acetoacetyl-CoA + coenzyme A (EC 2.3.1.16, 2.3.1.9)
   enzyme: acetyl-CoA C-acyltransferase, encoded by POT1 (YIL160C)
   enzyme: acetyl-CoA acetyltransferase, encoded by ERG10 (YPL028W); evidence: experimental. Note: Cytoplasmic acetyl-CoA acetyltransferase catalyzes the first reaction in the mevalonate pathway. [PMID 7989303, 9885152]
2. acetoacetyl-CoA + H2O + acetyl-CoA => H+ + coenzyme A + (S)-3-hydroxy-3-methylglutaryl-CoA (EC 2.3.3.10)
   enzyme: hydroxymethylglutaryl-CoA synthase, encoded by ERG13 (YML126C); inhibited by coenzyme A, N-ethylmaleimide, arsenite, acetoacetyl-CoA (competitive), p-chloromercuribenzoate, Cd2+, 2-bromoacetyl CoA, phenylarsenious oxide, (S)-3-hydroxy-3-methylglutaryl-CoA (competitive); evidence: experimental. Note: Hydroxymethylglutaryl-CoA synthase catalyzes the second reaction in the mevalonate pathway. [PMID 4561618, 4561617, 5933877, 5933879, 9784867, 9885152]
3. 2 H+ + 2 NADPH + (S)-3-hydroxy-3-methylglutaryl-CoA <=> 2 NADP+ + coenzyme A + (R)-mevalonate (EC 1.1.1.34)
   enzyme: 3-hydroxy-3methylglutary-CoA reductase, encoded by HMG2 (YLR450W); inhibited by ergosterol; evidence: experimental
   enzyme: 3-hydroxy-3-methylglutaryl-CoA reductase, encoded by HMG1 (YML075C); inhibited by ergosterol; evidence: experimental
4. (R)-mevalonate + ATP <=> H+ + (R)-mevalonate 5-phosphate + ADP (EC 2.7.1.36)
   enzyme: mevalonate kinase, encoded by ERG12 (YMR208W); evidence: experimental. Note: Mevalonate kinase catalyzes the fourth reaction in the mevalonate pathway. This is the first reaction in the ATP-requiring part of the pathway leading to isoprenoid formation. [PMID 2161381, 9885152]
5. (R)-mevalonate 5-phosphate + ATP <=> (R)-mevalonate diphosphate + ADP (EC 2.7.4.2)
   enzyme: phosphomevalonate kinase, encoded by ERG8 (YMR220W); evidence: experimental, PMID 1846667
6. (R)-mevalonate diphosphate + ATP => phosphate + CO2 + isopentenyl diphosphate + ADP (EC 4.1.1.33)
   enzyme: mevalonate pyrophosphate decarboxylase, encoded by MVD1 (YNR043W)
   enzyme: mevalonate diphosphate decarboxylase, encoded by MVD1 (YNR043W); Km ATP 61 µM, (R)-mevalonate diphosphate 123 µM; kcat (R)-mevalonate diphosphate 4.9 /s; evidence: experimental, PMID 9244250, 15169949
7. isopentenyl diphosphate <=> dimethylallyl diphosphate (EC 5.3.3.2)
   enzyme: IPP isomerase, encoded by IDI1 (YPL117C); evidence: experimental, PMID 2681212. Note: IPP isomerase catalyzes the seventh reaction in the mevalonate pathway. The reaction is an interconversion of isopentenyl diphosphate (IPP) and dimethylallyl diphosphate (DMAPP) by a stereoselective antarafacial transposition of hydrogen. [PMID 1390779, 2681212, 9885152]
8. dimethylallyl diphosphate + isopentenyl diphosphate => diphosphate + geranyl diphosphate (EC 2.5.1.1)
   enzyme: dimethylallyltransferase, encoded by ERG20 (YJL167W); evidence: experimental, PMID 2681213
9. geranyl diphosphate + isopentenyl diphosphate => diphosphate + (2E,6E)-farnesyl diphosphate (EC 2.5.1.10)
   enzyme: ω,E,E-farnesyl diphosphate synthase, encoded by ERG20 (YJL167W); evidence: experimental, PMID 2681213
10. 2 (2E,6E)-farnesyl diphosphate => presqualene diphosphate + diphosphate (EC 2.5.1.103)
   enzyme: farnesyl-diphosphate:farnesyl-diphosphate farnesyltransferase, encoded by ERG9 (YHR190W); Km (2E,6E)-farnesyl diphosphate 2.5 µM; evidence: experimental, PMID 3805037, 8239656, 3277535
11. presqualene diphosphate + NAD(P)H + H+ => squalene + NAD(P)+ + diphosphate (EC 2.5.1.21)
   enzyme: presqualene diphosphate:farnesyl-diphosphate farnesyltransferase, encoded by ERG9 (YHR190W); Km NAD(P)H 4 µM; evidence: experimental, PMID 3805037, 8239656
12. 2-oxoadipate [out] => 2-oxoadipate [in] (location: cytosol to mitochondrial lumen)
   enzyme: mitochondrial 2-oxoadipate carrier protein, encoded by ODC2 (YOR222W), ODC1 (YPL134C)
13. (3S)-2,3-epoxy-2,3-dihydrosqualene => lanosterol (EC 5.4.99.7)
   enzyme: lanosterol synthase, encoded by ERG7 (YHR072W); Km (3S)-2,3-epoxy-2,3-dihydrosqualene 35 µM; evidence: experimental, PMID 1731628
14. L-carnitine [out] + O-acetyl-L-carnitine [in] => L-carnitine [in] + O-acetyl-L-carnitine [out] (location: cytosol to mitochondrial lumen)
   enzyme: L-carnitine/O-acetyl-L-carnitine exchange, encoded by CRC1 (YOR100C)
15. 4,4-dimethyl-cholesta-8,14,24-trienol + NADPH + H+ => 4,4-dimethylzymosterol + NADP+ (EC 1.3.1.70)
   enzyme: C-14 sterol reductase, encoded by ERG24 (YNL280C); inhibited by fenpropimorph; evidence: experimental, PMID 1418625
16. FAD [out] => FAD [in] (location: cytosol to mitochondrial lumen)
   enzyme: mitochondrial flavin adenine dinucleotide carrier protein, encoded by FLX1 (YIL134W)
17. NAD+ [out] => NAD+ [in] (location: cytosol to mitochondrial lumen)
   enzyme: mitochondrial NAD+ carrier protein, encoded by YIA6 (YIL006W), YEA6 (YEL006W)
18. NAD+ [out] + dAMP [in] => NAD+ [in] + dAMP [out] (location: cytosol to mitochondrial lumen)
   enzyme: NAD+/dAMP antiporter, encoded by YIA6 (YIL006W)
   enzyme: NAD+dAMP exchange, encoded by YEA6 (YEL006W)
19. 4α-carboxy-4β-methyl-5α-cholesta-8,24-dien-3β-ol + NAD(P)+ => 3-dehydro-4-methylzymosterol + NAD(P)H + CO2 (EC 1.1.1.170)
   enzyme: 4α-carboxy-4β-methyl-5α-cholesta-8,24-dien-3β-ol:NAD(P)+ 3-oxidoreductase (decarboxylating), encoded by ERG26 (YGL001C); evidence: experimental, PMID 9811880
20. H+ + 3-dehydro-4-methylzymosterol + NADPH => 4α-methyl-zymosterol + NADP+ (EC 1.1.1.270)
   enzyme: 3-keto-4-methylzymosterol reductase, encoded by ERG27 (YLR100W); evidence: experimental, PMID 10535978
21. NAD+ [out] + dGMP [in] => NAD+ [in] + dGMP [out] (location: cytosol to mitochondrial lumen)
   enzyme: NAD+/dGMP antiporter, encoded by YIA6 (YIL006W)
   enzyme: NAD+dGMP exchange, encoded by YEA6 (YEL006W)
22. a pyrimidine 2'-deoxyribonucleoside 5'-triphosphate [out] + a 2'-deoxyribonucleoside 5'-monophosphate [in] => a pyrimidine 2'-deoxyribonucleoside 5'-triphosphate [in] + a 2'-deoxyribonucleoside 5'-monophosphate [out] (location: cytosol to mitochondrial lumen)
   enzyme: pyrimidine deoxynucleoside triphosphate/pyrimidine deoxynucleoside monophosphate antiporter, encoded by RIM2 (YBR192W)
23. a pyrimidine ribonucleoside 5'-triphosphate [out] + a pyrimidine ribonucleoside 5'-monophosphate [in] => a pyrimidine ribonucleoside 5'-triphosphate [in] + a pyrimidine ribonucleoside 5'-monophosphate [out] (location: cytosol to mitochondrial lumen)
   enzyme: pyrimidine nucleoside triphosphate/pyrimidine nucleoside monophosphate antiporter, encoded by RIM2 (YBR192W)
24. 4α-carboxy-5α-cholesta-8,24-dien-3β-ol + NAD(P)+ => zymosterone + NAD(P)H + CO2 (EC 1.1.1.170)
   enzyme: 4α-carboxy-5α-cholesta-8,24-dien-3β-ol:NAD(P)+ 3-oxidoreductase (decarboxylating), encoded by ERG26 (YGL001C); evidence: experimental, PMID 9811880
25. H+ + zymosterone + NADPH => zymosterol + NADP+ (EC 1.1.1.270)
   enzyme: 5α-cholesta-8,24-dien-3-one reductase, encoded by ERG27 (YLR100W); evidence: experimental, PMID 10535978
26. S-adenosyl-L-methionine + zymosterol => H+ + S-adenosyl-L-homocysteine + fecosterol (EC 2.1.1.41)
   enzyme: SAM:C-24 sterol methyltransferase, encoded by ERG6 (YML008C); Km zymosterol 62 µM; evidence: experimental, PMID 5354959, 9606964
27. fecosterol <=> episterol (EC 5.3.3.5)
   enzyme: C-8 sterol isomerase, encoded by ERG2 (YMR202W); evidence: experimental, PMID 1779709
28. a dicarboxylate [out] + phosphate [in] => a dicarboxylate [in] + phosphate [out] (location: cytosol to mitochondrial lumen)
   enzyme: dicarboxylate/phosphate antiporter, encoded by DIC1 (YLR348C)
29. oxaloacetate [out] => oxaloacetate [in] (location: cytosol to mitochondrial lumen)
   enzyme: mitochondrial oxaloacetate carrier protein, encoded by OAC1 (YKL120W)
30. ergosta-5,7,22,24(28)-tetraen-3-β-ol + NADPH + H+ => ergosterol + NADP+ (EC 1.3.1.71)
   enzyme: C-24 sterol reductase, encoded by ERG4 (YGL012W); evidence: experimental, PMID 12882006, 10722850

Genes (32): POT1, ERG10, ERG13, HMG2, HMG1, ERG12, ERG8, MVD1, IDI1, ERG20, ERG9, ODC2, ODC1, ERG7, CRC1, ERG24, FLX1, YIA6, YEA6, ERG26, ERG27, RIM2, ERG6, ERG2, DIC1, OAC1, ERG4, ERG3, ERG5, ERG11, ERG25, ERG1

The pathway described above is: superpathway of ergosterol biosynthesis I

Identifier: ERGOSTEROL-SYN-PWY-1
Synonyms: superpathway of ergosterol biosynthesis I (fungi)
Pathway class: Ergosterol Biosynthesis
Sub-pathways: mevalonate pathway I; trans, trans-farnesyl diphosphate biosynthesis; epoxysqualene biosynthesis; lanosterol biosynthesis; zymosterol biosynthesis; ergosterol biosynthesis I
Evidence: author statement
References: PMID 8561481, 8552601, 12119386

Summary:
The ergosterol biosynthesis pathway is required for generation of a major constituent of the fungal plasma membrane, ergosterol [PMID 8561481]. This pathway is fungal-specific; plasma membranes of other organisms are composed predominantly of other types of sterol. However, the pathway is not universally present in fungi; for example, Pneumocystis carinii plasma membranes lack ergosterol [PMID 12531182]. In S. cerevisiae, some steps in the pathway are dispensible while others are essential for viability [PMID 8277826]. 

The ergosterol biosynthesis pathway has been the subject of intensive investigation as a target of antifungal drugs [PMID 11815273]. The major target of azole antifungal drugs is lanosterol 14-alpha demethylase, a member of the cytochrome P450 family known as Erg11 protein in many fungal species. Squalene epoxidase (Erg1p in S. cerevisiae) is the specific target of allylamine drugs such as terbinafine [PMID 14638499]. Mutations in the genes encoding these enzymes and others in the pathway, as well as alterations in the expression levels of the pathway constituents, can lead to antifungal drug resistance [PMID 11815273].
